MNXR103969: RE3566

Reaction: prostaglandin A2 (MNXM7702) = prostaglandin C2 (MNXM7703)
Mass and charge balanced.

The same reaction in each source database:
- BiGG RE3566C (RE3566): Prostaglandin-c2 = Prostaglandin A2
- KEGG R05056: Prostaglandin A2 <=> Prostaglandin C2
- MetaCyc RXN-22182: prostaglandin A2 => prostaglandin C2
- Rhea 50540: prostaglandin A2 = prostaglandin C2
- ModelSEED rxn03428 (R05056): PGA2 = PGC2
